Topotecan Predicted Metabolism Pathway (SMP0174564, PW176239)

Organism: Homo sapiens
Category: Metabolic

Proteins:
Cytochrome P450 3A4 (CYP3A4, P08684)

Compounds and other labels in the diagram:
Liver; Topotecan

Summary:
Metabolites of Topotecan are predicted with biotransformer.

References:
PMID 35536252, PMID 11181494, PMID 3460094, PMID 3267210